Organism: Homo sapiens

Ligands in cell-cell communication lists:
1. IL4 (Interleukin-4): listed by CellChatDB v2; IL2 signalling; secreted signaling; KEGG: hsa04060

Receptor: IL4R+IL2RG